Organism: Escherichia coli K-12
EC: 1.2.1.19
Copies in the complex: 4

Function:
Involved in aminobutyraldehyde dehydrogenase activity. Catalyzes the oxidation of 1-pyrroline, which is spontaneously formed from 4-aminobutanal, leading to 4- aminobutanoate (GABA). Can also oxidize n-alkyl medium-chain aldehydes, but with a lower catalytic efficiency.

Reactions catalysed:
4-Aminobutyraldehyde + Water + NAD => Hydrogen Ion + NADH + γ-Aminobutyric acid

Enzyme or complex: γ-aminobutyraldehyde dehydrogenase (Gamma-aminobutyraldehyde dehydrogenase, ydcW, UniProt P77674)